tunar (ZFIN:ZDB-LNCRNAG-140804-1)
GO-CAM causal activity model. Organism: Danio rerio.

Annotated activities:
- tunar acts causally upstream of or within locomotory behavior [PMID 24530304]